Organism: Homo sapiens
Source: OmniPath curated lncRNA targets

Targets, direction not stated (1):
- PINK1 (PTEN induced kinase 1): ncRDeathDB; PMID 17362513

lncRNA: cbr3-as1 (CBR3 antisense RNA 1)
